Pseudomonas aeruginosa LPS core+KDO2-lipidA (cpd17065) in ModelSEED biochemistry

formula C156H274N4O95P5, charge 0

Synonyms: Pseudomonas aeruginosa LPS core + KDO2-lipidA

Formed in:
- L-Alanine + Carbamoylphosphate + Pseudomonas aeruginosa LPS core precursor 7+KDO2-lipidA <=> H2O + Phosphate + Pseudomonas aeruginosa LPS core+KDO2-lipidA (rxn13871)
Consumed in:
- Pseudomonas aeruginosa LPS core+KDO2-lipidA + Rha-(a1,2)-Rha-(a1,3)-Rha-(a1,3)-Rha-(a1,3)-N-acetylglucosamine pyrophosphorylundecaprenol <=> Bactoprenyl diphosphate + Pseudomonas aeruginosa A-band lipopolysaccharide (rxn13876)
- Pseudomonas aeruginosa LPS core+KDO2-lipidA + Man(2NAc3N)(3,-CH3C=NH)A-(beta1,4)-Man(2NAc3NAc)A-(beta1,3)-Fuc2NAc-PP-Undecaprenyl <=> Bactoprenyl diphosphate + Pseudomonas aeruginosa B-band lipopolysaccharide (rxn13877)